Ortholog: ceramide synthase
KEGG ortholog K28195
Symbol: LOH2
EC: 2.3.1.291

[Reactions catalysed]
- Acyl-CoA + Sphingosine <=> CoA + N-Acylsphingosine (R01496)
- Acyl-CoA + Sphinganine <=> CoA + Dihydroceramide (R06517)

[Pathways]
- Sphingolipid metabolism (map00600)
- Metabolic pathways (map01100)

[Modules]
- Ceramide biosynthesis (M00094)
- Sphingosine biosynthesis (M00099)

[Functional classification]
- Enzymes > 2. Transferases > 2.3  Acyltransferases > 2.3.1  Transferring groups other than aminoacyl groups > 2.3.1.291  sphingoid base N-palmitoyltransferase

[Genes in model organisms]
- Arabidopsis thaliana (thale cress): LOH2
- Oryza sativa japonica (Japanese rice): OJ1012B02.1

[Cross-references]
- GO: 0050291

[References]
- Markham JE et al. Sphingolipids containing very-long-chain fatty acids define a secretory pathway for specific polar plasma membrane protein targeting in Arabidopsis. Plant Cell 23:2362-78 (2011) PMID:21666002
- Ternes P et al. Disruption of the ceramide synthase LOH1 causes spontaneous cell death in Arabidopsis thaliana. New Phytol 192:841-854 (2011) PMID:21883234
